capsidiol
Mus musculus, Comparative Toxicogenomics Database, MeSH C081843

Effects on cell and tissue processes:
- [Heroin affects terpene metabolic process] which results in increased abundance of capsidiol, in Liver (PMID 36502556)
